Pde6h (MGI:MGI:1925850)
GO-CAM causal activity model. Organism: Mus musculus.

Annotated activities:
- Pde6h acts causally upstream of or within positive regulation of epidermal growth factor receptor signaling pathway [PMID 11502744]
- Pde6h acts causally upstream of or within positive regulation of MAPK cascade [PMID 11502744]
- Pde6h acts causally upstream of or within positive regulation of G protein-coupled receptor signaling pathway [PMID 11502744]